penicillin breakdown in Shigella flexneri 2a str. 301
Subsystem of iSF_1195, a genome-scale metabolic model of Shigella flexneri 2a str. 301. It holds 2 reactions and 4 genes.

- Penicillin G [extracellular space] <=> Penicillin G [periplasm]. Penicillin transport via outer membrane porin, encoded by phoE or ompF or ompN or ompC.
- 6 Aminopenicillanic acid [extracellular space] <=> 6 Aminopenicillanic acid [periplasm]. 6 aminopenicillanic acid transport via outer membrane porin, encoded by phoE or ompF or ompN or ompC.

Genes: phoE, ompF, ompN, ompC